Possible Homo sapiens genes, matched automatically to the figure's text: SUMO1, SUMO2, SUMO3

Caption: Proposed interactions among SHMT1 ubiquitination and SUMOylation. In this model, SUMO-1 is conjugated to SHMT1 by Ubc9 during S, G2/M phases, and in response to UV damage, which leads to nuclear import. The Ub E2 conjugase Ubc13 acts to stabilize SHMT1 within the nucleus (A) and signals nuclear export of SHMT1 through Lys-63-specific Ub linkage (B). Following nuclear export, SHMT1 is degraded via the proteasome in a Lys-48 Ub linkage-specific manner by unknown Ub pathway E2s and E3s in the cytoplasm. C, Ubc9 catalyzes the formation of SUMO-2/3 conjugates, which may be involved in nuclear SHMT1 degradation as SHMT1 accumulates in the nucleus when nuclear export is blocked and proteasomal degradation is inhibited. Ubiquitination of SHMT1 also increases in the nucleus following proteasome inhibition. Following SUMO-2/3 addition to SHMT1, ubiquitination may occur in mixed SUMO/Ub chains mediating SHMT1 degradation. Degradation of SHMT1 may occur in both nuclear and cytosolic compartments.
Paper: Competition between Sumoylation and Ubiquitination of Serine Hydroxymethyltransferase 1 Determines Its Nuclear Localization and Its Accumulation in the Nucleus. Donald D. Anderson, et al. J Biol Chem. 2012 Feb 10;287(7):4790-4799. PMC3281627, F11
Pathway figure: Proposed interactions among SHMT1 ubiquitination and SUMOylation
